GNG7 (Homo sapiens): relations recorded in Comparative Toxicogenomics Database
Pathway Commons computed the links between genes from records about chemicals. Many just mean that two genes share a chemical or a treatment in the cited papers.

GNG7 has its expression controlled by NOG [PMID 27188386].
GNG7 is affected by 5-aza-2'-deoxycytidine [PMID 23300844]; 5-azacytidine [PMID 18219292]; Aflatoxin B2 alpha [PMID 30157460]; Arsenic [PMID 25304211]; Copper [PMID 30911355]; N-Nitrosopyrrolidine [PMID 32234424]; N-methyl-4-phenylpyridinium [PMID 24810058]; Nor-9-carboxy-delta9-THC [PMID 30521419]; O-methyleugenol [PMID 32234424]; aflatoxin B1 [PMID 21641981, 30157460, 32234424]; all-trans-retinoic acid [PMID 33167477]; aristolochic acid A [PMID 33212167]; benzo[a]pyrene [PMID 21632981, 21839799, 21871943, 26238291, 27901495, 30157460 and 1 more]; benzo[a]pyrene diol epoxide I [PMID 26238291]; benzo[e]pyrene [PMID 30157460]; butanal [PMID 26079696]; cadmium atom [PMID 35301059]; chelator [PMID 30911355]; cisplatin [PMID 23300844]; dorsomorphin [PMID 27188386]; doxorubicin [PMID 29803840, 32289291]; entinostat [PMID 27188386]; ethyl methanesulfonate [PMID 23649840]; fonofos [PMID 22847954]; formaldehyde [PMID 23649840].
GNG7 is affected by genistein [PMID 18847459]; methapyrilene [PMID 30157460]; methyl methanesulfonate [PMID 23649840]; methylmercury chloride [PMID 28001369]; nickel atom [PMID 25583101]; niclosamide [PMID 36318118]; parathion [PMID 22847954]; phenylmercury acetate [PMID 26272509, 27188386]; propanal [PMID 26079696]; protein kinase inhibitor [PMID 28003376]; sodium arsenite [PMID 28589171]; sunitinib [PMID 31533062]; terbufos [PMID 22847954]; thimerosal [PMID 27188386]; trichostatin A [PMID 28542535]; valproic acid [PMID 25979313, 28001369, 29154799]; zoledronic acid [PMID 24714768].